Ortholog: leucine-rich repeat and immunoglobulin-like domain-containing nogo receptor-interacting protein
KEGG ortholog K23533
Symbol: LINGO, LRRN6

Diseases
* Autosomal recessive intellectual developmental disorder (H00768)

Functional classification
* KEGG Orthology (KO) > Brite Hierarchies > Protein families: genetic information processing > Membrane trafficking
* Membrane trafficking > Endocytosis > Lipid raft mediated endocytosis > RhoA-dependent endocytosis

Genes in model organisms
* Homo sapiens (human): LINGO2, LINGO4, LINGO3, LINGO1
* Mus musculus (house mouse): Lingo1, Lingo3, Lingo2, Lingo4
* Rattus norvegicus (rat): Lingo2, Lingo1, Lingo4, Lingo3
* Danio rerio (zebrafish): lingo4a, lingo3b, si:ch211-170a17.1, lingo1b, lingo4b, lingo2b, lingo1a, lingo3a

References
* Carim-Todd L et al. LRRN6A/LERN1 (leucine-rich repeat neuronal protein 1), a novel gene with enriched expression in limbic system and neocortex. Eur J Neurosci 18:3167-82 (2003) doi:10.1111/j.1460-9568.2003.03003.x
